Curated chemical-gene interactions, Comparative Toxicogenomics Database
Organism: Canis lupus familiaris

Interactions in context:
- ABCB1 protein results in increased export of the compound (PMID 28093773)

Compound: maropitant (MeSH C518176)
